Pathway figure: Increased Smad3 and reduced Smad2 levels mediate the functional switch of TGFB from growth suppressor to growth and metastasis promoter through TMEPAI/PMEPA1 in triple negative breast cancer
Paper: Increased Smad3 and reduced Smad2 levels mediate the functional switch of TGF-β from growth suppressor to growth and metastasis promoter through TMEPAI/PMEPA1 in triple negative breast cancer. Prajjal K. Singha, et al. Genes Cancer. 2019;10(5-6):134-149. PMC6872668, F8
Candidate Homo sapiens genes, from OCR of the figure and alias matching: SMAD3, SMAD2, PTEN

Caption: The data demonstrate that the consequences of switch from Smad2 to Smad3 signaling pathway results in converting TGF-β from tumor suppressor to pro-oncogene as cells acquire increasing malignant properties through Smad3 mediated TMEPAI expression.
